3-deoxy-D-manno-octulosonate biosynthesis in Pseudomonas syringae pv. syringae (strain B728a)

Class: Carbohydrate biosynthesis

Sub-pathway: 3-deoxy-D-manno-octulosonate from D-ribulose 5-phosphate
Step 2 of 3: 2-dehydro-3-deoxyphosphooctonate aldolase, gene kdsA (Psyr_1362), UniProt Q4ZWQ9, EC 2.5.1.55
  D-arabinose 5-phosphate + phosphoenolpyruvate + H2O = 3-deoxy-alpha-D-manno-2-octulosonate-8-phosphate + phosphate [RHEA:14053]
  Location: Cytoplasm
  Evidence for the pathway: by sequence model
